brassinin
Homo sapiens, Comparative Toxicogenomics Database, MeSH C089020

Brassinin analog results in decreased expression of mRNA:
- BCL2, BCL2L1 (PMID 24747292)

Brassinin analog results in increased activity of protein:
- CASP3, CASP7 (PMID 24747292)

Brassinin analog results in increased expression of mRNA:
- BAX (PMID 24747292)

Brassinin analog results in increased cleavage of protein:
- PARP1 (PMID 24747292)

Effects on cell and tissue processes:
- brassinin analog results in increased apoptotic DNA fragmentation, in Caco-2 Cells (PMID 24747292)
- brassinin analog results in decreased cell population proliferation, in Caco-2 Cells (PMID 24747292)
- brassinin analog results in decreased glutathione biosynthetic process, in Caco-2 Cells (PMID 24747292)
